RHEA:47572: a ganglioside GD1b (d18:1(4E)) + CMP-N-acetyl-beta-neuraminate = a ganglioside GT1b (d18:1(4E)) + CMP + H(+)

Left side:
- a ganglioside GD1b (d18:1(4E)) [β-Gal-(1→3)-β-GalNAc-(1→4)-[α-Neu5Ac-(2→8)-α-Neu5Ac-(2→3)]-β-Gal-(1→4)-β-Glc-(1↔1')-Cer(2−)]: CHEBI:87785; formula C67H111N4O39R, charge -2; SMILES *C(=O)N[C@@H](CO[C@@H]1O[C@H](CO)[C@@H](O[C@@H]2O[C@H](CO)[C@H](O[C@@H]3O[C@H](CO)[C@H](O)[C@H](O[C@@H]4O[C@H](CO)[C@H](O)[C@H](O)[C@H]4O)[C@H]3NC(C)=O)[C@H](O[C@]3(C(=O)[O-])C[C@H](O)[C@@H](NC(C)=O)[C@H]([C@H](O)[C@@H](CO)O[C@]4(C(=O)[O-])C[C@H](O)[C@@H](NC(C)=O)[C@H]([C@H](O)[C@H](O)CO)O4)O3)[C@H]2O)[C@H](O)[C@H]1O)[C@H](O)/C=C/CCCCCCCCCCCCC
- CMP-N-acetyl-beta-neuraminate [CMP-N-acetyl-β-neuraminate(2−)]: CHEBI:57812; formula C20H29N4O16P, charge -2; SMILES CC(=O)N[C@H]1[C@H]([C@H](O)[C@H](O)CO)O[C@](OP(=O)([O-])OC[C@H]2O[C@@H](n3ccc(N)nc3=O)[C@H](O)[C@@H]2O)(C(=O)[O-])C[C@@H]1O
Right side:
- a ganglioside GT1b (d18:1(4E)) [α-Neu5Ac-(2→3)-β-Gal-(1→3)-β-GalNAc-(1→4)-[α-Neu5Ac-(2→8)-α-Neu5Ac-(2→3)]-β-Gal-(1→4)-β-Glc-(1↔1')-Cer(3−)]: CHEBI:78452; formula C78H127N5O47R, charge -3; SMILES *C(=O)N[C@@H](CO[C@@H]1O[C@H](CO)[C@@H](O[C@@H]2O[C@H](CO)[C@H](O[C@@H]3O[C@H](CO)[C@H](O)[C@H](O[C@@H]4O[C@H](CO)[C@H](O)[C@H](O[C@]5(C(=O)[O-])C[C@H](O)[C@@H](NC(C)=O)[C@H]([C@H](O)[C@H](O)CO)O5)[C@H]4O)[C@H]3NC(C)=O)[C@H](O[C@]3(C(=O)[O-])C[C@H](O)[C@@H](NC(C)=O)[C@H]([C@H](O)[C@@H](CO)O[C@]4(C(=O)[O-])C[C@H](O)[C@@H](NC(C)=O)[C@H]([C@H](O)[C@H](O)CO)O4)O3)[C@H]2O)[C@H](O)[C@H]1O)[C@H](O)/C=C/CCCCCCCCCCCCC
- CMP [cytidine 5'-monophosphate(2−)]: CHEBI:60377; formula C9H12N3O8P, charge -2; SMILES Nc1ccn([C@@H]2O[C@H](COP(=O)([O-])[O-])[C@@H](O)[C@H]2O)c(=O)n1
- H(+) [hydron]: CHEBI:15378; formula H, charge 1; SMILES [H+]
Reaction SMILES (left to right): *C(=O)N[C@@H](CO[C@@H]1O[C@H](CO)[C@@H](O[C@@H]2O[C@H](CO)[C@H](O[C@@H]3O[C@H](CO)[C@H](O)[C@H](O[C@@H]4O[C@H](CO)[C@H](O)[C@H](O)[C@H]4O)[C@H]3NC(C)=O)[C@H](O[C@]3(C(=O)[O-])C[C@H](O)[C@@H](NC(C)=O)[C@]([H])([C@H](O)[C@@H](CO)O[C@]4(C(=O)[O-])C[C@H](O)[C@@H](NC(C)=O)[C@]([H])([C@H](O)[C@H](O)CO)O4)O3)[C@H]2O)[C@H](O)[C@H]1O)[C@H](O)/C=C/CCCCCCCCCCCCC.[H][C@@]1([C@H](O)[C@H](O)CO)O[C@](OP(=O)([O-])OC[C@H]2O[C@@H](N3C=CC(N)=NC3=O)[C@H](O)[C@@H]2O)(C(=O)[O-])C[C@H](O)[C@H]1NC(C)=O>>*C(=O)N[C@@H](CO[C@@H]1O[C@H](CO)[C@@H](O[C@@H]2O[C@H](CO)[C@H](O[C@@H]3O[C@H](CO)[C@H](O)[C@H](O[C@@H]4O[C@H](CO)[C@H](O)[C@H](O[C@]5(C(=O)[O-])C[C@H](O)[C@@H](NC(C)=O)[C@]([H])([C@H](O)[C@H](O)CO)O5)[C@H]4O)[C@H]3NC(C)=O)[C@H](O[C@]3(C(=O)[O-])C[C@H](O)[C@@H](NC(C)=O)[C@]([H])([C@H](O)[C@@H](CO)O[C@]4(C(=O)[O-])C[C@H](O)[C@@H](NC(C)=O)[C@]([H])([C@H](O)[C@H](O)CO)O4)O3)[C@H]2O)[C@H](O)[C@H]1O)[C@H](O)/C=C/CCCCCCCCCCCCC.NC1=NC(=O)N([C@@H]2O[C@H](COP(=O)([O-])[O-])[C@@H](O)[C@H]2O)C=C1.[H+]
Status: approved, chemically balanced.
Cross-references: MetaCyc RXN-18279
Specific form of: a ganglioside GD1b + CMP-N-acetyl-beta-neuraminate = a ganglioside GT1b + CMP + H(+) (RHEA:48240)

Enzymes curated in Swiss-Prot (3 proteins, 3 organisms):
- Homo sapiens (Human): ST3GAL2, CMP-N-acetylneuraminate-beta-galactosamide-alpha-2,3-sialyltransferase 2 (Q16842; physiological direction left-to-right; curator inference; PMID:9266697)
- Mus musculus (Mouse): St3gal2, CMP-N-acetylneuraminate-beta-galactosamide-alpha-2,3-sialyltransferase 2 (Q11204; physiological direction left-to-right; curator inference; PMID:8144500)
- Pan troglodytes (Chimpanzee): ST3GAL2, CMP-N-acetylneuraminate-beta-galactosamide-alpha-2,3-sialyltransferase 2 (Q6KB58; physiological direction left-to-right; by similarity)

Literature: PMID:9266697, PMID:8375377
